An enzyme

## Reaction
- 3-deoxy-D-manno-octulosonate 8-phosphate + H2O = 3-deoxy-D-manno-octulosonate + phosphate

## Reactions in KEGG
- 3-Deoxy-D-manno-octulosonate 8-phosphate + H2O <=> 3-Deoxy-D-manno-octulosonate + Orthophosphate (R03350)

## Substrates
- 3-deoxy-D-manno-octulosonate 8-phosphate; H2O

## Products
- 3-deoxy-D-manno-octulosonate; phosphate

## Pathways
- O-Antigen nucleotide sugar biosynthesis (map00541)
- Metabolic pathways (map01100)

The enzyme described above: 3-deoxy-manno-octulosonate-8-phosphatase
EC 3.1.3.45
Class: Hydrolases > Acting on ester bonds > Phosphoric-monoester hydrolases
Systematic name: 3-deoxy-D-manno-octulosonate-8-phosphate 8-phosphohydrolase

## Orthologs
- 3-deoxy-D-manno-octulosonate 8-phosphate phosphatase (KDO 8-P phosphatase) (kdsC, K03270): E. coli kdsC

## History
- EC 3.1.3.45 created 1983

## References
- Ray PH and Benedict CD. Purification and characterization of specific 3-deoxy-D-manno-octulosonate 8-phosphate phosphatase from Escherichia coli B. J Bacteriol 142:60-8 (1980) PMID:6246070
